sodium tetrasulfide
Rattus norvegicus, Comparative Toxicogenomics Database, MeSH C519323

Interactions in context:
- sodium tetrasulfide inhibits the reaction [Methylmercury Compounds results in increased phosphorylation of MAPK1 protein] (PMID 28837763)
- sodium tetrasulfide inhibits the reaction [Methylmercury Compounds results in increased phosphorylation of MAPK3 protein] (PMID 28837763)

Effects on cell and tissue processes:
- sodium tetrasulfide inhibits the reaction [Methylmercury Compounds results in increased cell death], in Cerebellum, Neurons, Cells, Cultured (PMID 28837763)
